Possible Homo sapiens genes, matched automatically to the figure's text: IL2RA, ISG20, CD4, FOXP3, IL10, TGFB1, TGFB2, TGFB3, CD8A, CD8B, PDCD1, RPL17

Caption: Schematic diagram illustrating the lidocaine-mediated anti-tumoral mechanism through immunogenic cell death targeting PGCCs. Lidocaine inhibited the production of IL-35, IL-10, and TGF-β by CD4+CD25+Foxp3+ tumor-infiltrating immune cells (TIICs). Additionally, lidocaine enhanced anti-tumor immunity by reducing PD-1 expression and increasing IFN-γ expression on CD8+ TIICs via the NF-κB signaling pathway. The lidocaine-treated CD8+ TIICs subsequently promoted the immunogenic cell death of primary gastric cancer cells (PGCCs). Long→: treated. Short→: linked. ┬: inhibition
Paper: Lidocaine Modulates Cytokine Production and Reprograms the Tumor Immune Microenvironment to Enhance Anti-Tumor Immune Responses in Gastric Cancer. Yi-Ying Wu, et al. Int J Mol Sci. 2025 Apr;26(7). PMC11989700, F9
Pathway figure: Schematic diagram illustrating the lidocaine-mediated anti-tumoral mechanism through immunogenic cell death targeting PGCCs
